A compound

Properties:
- Formula: C12H25NO
- Exact mass: 199.1936
- Mol weight: 199.33

Classification:
- Lipids > FA  Fatty acyls > FA08 Fatty amides > FA0801 Primary amides

Name of this compound: Dodecanamide
KEGG compound C13831

Cross-references:
- PubChem: 854076
- ChEBI: 34726
- LIPIDMAPS: LMFA08010001
- KNApSAcK: C00037063
- NIKKAJI: J43.223G
